(2,3-dihydroxybenzoylserine)2 (cpd35626) in ModelSEED biochemistry

formula C20H19N2O11, charge -1, mass 463.377; SMILES O=C(N[C@@H](COC(=O)[C@H](CO)NC(=O)c1cccc(O)c1O)C(=O)[O-])c1cccc(O)c1O; InChIKey KLXJDVFEFZPIMN-RYUDHWBXSA-M

Synonyms: N-(2,3-dihydroxybenzoyl)-L-serine dimer; O-3-[N-(2,3-dihydroxybenzoyl)-L-seryl]-N-(2,3-dihydroxybenzoyl)-L-serine; N-(2,3-dihydroxybenzoyl)-L-serine diimer

MetaCyc CPD-15358

Formed in:
- H2O + (2,3-dihydroxybenzoylserine)3 => H+ + 2,3-Dihydroxy-N-benzoyl-L-serine + (2,3-dihydroxybenzoylserine)2 (rxn48021)
Consumed in:
- H2O + (2,3-dihydroxybenzoylserine)2 => H+ + 2 2,3-Dihydroxy-N-benzoyl-L-serine (rxn44616)